Bifunctional methylenetetrahydrofolate dehydrogenase/cyclohydrolase, mitochondrial (gene MTHFD2, UniProt P13995, HMDBP00920, locus 2p13.1); also called Methenyltetrahydrofolate cyclohydrolase, NAD-dependent methylenetetrahydrofolate dehydrogenase

Organism: Homo sapiens
EC: 1.5.1.15, 3.5.4.9
Location: Mitochondrion
General function: Involved in catalytic activity
Domains: THF_DHG_CYH (PF00763), THF_DHG_CYH_C (PF02882)

Reactions:
reaction R01218 (experimental data)
5,10-Methenyltetrahydrofolic acid + Water = 10-Formyltetrahydrofolate (experimental data)
reaction R01655 (experimental data)

Associated metabolites:
Magnesium; NAD; NADH; NADP; Tetrahydrofolic acid; 5,10-Methylene-THF; 5,10-Methenyltetrahydrofolic acid; Water; 10-Formyltetrahydrofolate; Hydrogen Ion

Pathways:
Folate malabsorption, hereditary (SMP00724); Methotrexate Action Pathway (SMP00432); Methylenetetrahydrofolate Reductase Deficiency (MTHFRD) (SMP00543); One carbon pool by folate (map00670); One carbon pool by folate (map00670)

Gene Ontology:
Biological process: one-carbon metabolic process; folic acid-containing compound biosynthetic process; tetrahydrofolate metabolic process; response to heat
Cellular component: mitochondrion
Function: binding; catalytic activity
Molecular function: nucleotide binding; magnesium ion binding; methenyltetrahydrofolate cyclohydrolase activity; methylenetetrahydrofolate dehydrogenase (NADP+) activity; phosphate ion binding; methylenetetrahydrofolate dehydrogenase (NAD+) activity
Process: metabolic process; cellular metabolic process; cellular aromatic compound metabolic process; folic acid and derivative metabolic process; folic acid and derivative biosynthetic process

References:
PMID 15815621, PMID 15489334, PMID 19608861, PMID 2587219